Drug group: Receptor tyrosine kinase inhibitor
KEGG drug group DG01917

[Class]
Antineoplastic
DG01918  Tyrosine kinase inhibitor

[Members]
EGFR inhibitor
D01977  Gefitinib (JP19/USAN/INN)  <JP/US>
DG00711  Erlotinib
D07907  Erlotinib (INN)
D04023  Erlotinib hydrochloride (JAN/USAN)  <JP/US>
DG00717  Afatinib
D09724  Afatinib (USAN/INN)
D09733  Afatinib dimaleate (USAN); Afatinib maleate (JAN)  <JP/US>
D10766  Osimertinib mesylate (USAN); Osimertinib mesilate (JAN)  <JP/US>
D10858  Rociletinib (USAN/INN)
DG02916  Olmutinib
D10859  Olmutinib (USAN/INN)
D11115  Olmutinib hydrochloride (USAN)
DG01793  Dacomitinib
D09883  Dacomitinib (INN)
D10514  Dacomitinib (USAN); Dacomitinib hydrate (JAN)  <US>
D11251  Icotinib
DG03205  Lazertinib
D11980  Lazertinib (USAN/INN)
D12245  Lazertinib mesylate (USAN); Lazertinib mesilate hydrate (JAN)  <JP/US>
DG03209  Aumolertinib
D12258  Aumolertinib (USAN/INN)
D12259  Aumolertinib mesylate (USAN)
D13235  Mifanertinib (INN)
D03455  Cetuximab (USAN/INN); Cetuximab (genetical recombination) (JAN)  <JP/US>
D05350  Panitumumab (USAN/INN); Panitumumab (genetical recombination) (JAN)  <JP/US>
D10018  Necitumumab (USAN/INN); Necitumumab (genetical recombination) (JAN)  <JP>
D11894  Amivantamab (USAN/INN); Amivantamab (genetical recombination) (JAN)  <JP/US>
D13229  Amivantamab (genetical recombination) and vorhyaluronidase alfa (genetical recombination)  <JP/US>
D12457  Tuxobertinib (USAN/INN)
D12506  Sunvozertinib (USAN/INN)
D12730  Tigozertinib (USAN)
D12859  Pebezertinib (USAN)
D13062  Zipalertinib (JAN/USAN/INN)
HER2 inhibitor
DG00715  Lapatinib
D08108  Lapatinib (INN)
D04024  Lapatinib ditosylate (USAN); Lapatinib tosilate hydrate (JAN)  <JP/US>
DG02303  Neratinib
D08950  Neratinib (USAN/INN)
D10898  Neratinib maleate  <US>
DG03240  Tucatinib
D11141  Tucatinib (USAN/INN)  <US>
D12442  Tucatinib ethanolate (JAN)  <JP>
D03257  Trastuzumab (USAN/INN); Trastuzumab (genetical recombination) (JAN); Trastuzumab (genetical recombination) [Trastuzumab biosimilar 1] (JAN); Trastuzumab (genetical recombination) [Trastuzumab biosimilar 2] (JAN); Trastuzumab (genetical recombination) [Trastuzumab biosimilar 3] (JAN)  <JP/US>
D11560  Trastuzumab and hyaluronidase  <US>
D05446  Pertuzumab (USAN/INN); Pertuzumab (genetical recombination) (JAN)  <JP/US>
D09980  Trastuzumab emtansine (USAN/INN); Trastuzumab emtansine (genetical recombination) (JAN)  <JP/US>
D11529  Trastuzumab deruxtecan (USAN/INN); Trastuzumab deruxtecan (genetical recombination) (JAN)  <JP/US>
D11375  Trastuzumab duocarmazine (USAN/INN)
D10446  Margetuximab (USAN/INN)  <US>
DG03196  Poziotinib
D12229  Poziotinib (USAN/INN)
D12230  Poziotinib hydrochloride (USAN)
D06610  Lapuleucel-T (USAN)
D10344  Nelipepimut-S (USAN)
D12978  Trastuzumab pamirtecan (USAN)
D12988  Disitamab (USAN/INN)
VEGFR inhibitor
D03218  Axitinib (JAN/USAN)  <JP/US>
DG01360  Cediranib
D08881  Cediranib (USAN/INN)
D08883  Cediranib maleate (JAN/USAN)
DG01375  Tivozanib
D09683  Tivozanib (USAN/INN)
D10190  Tivozanib hydrochloride (USAN)  <US>
FGFR inhibitor
D10927  Erdafitinib (JAN/USAN/INN)  <JP/US>
D11417  Pemigatinib (JAN/USAN/INN)  <JP/US>
DG03062  Infigratinib
D11589  Infigratinib (USAN/INN)
D11611  Infigratinib phosphate (USAN)
D11725  Futibatinib (JAN/USAN/INN)  <JP/US>
D13029  Bemarituzumab (USAN/INN); Bemarituzumab (genetical recombination) (JAN)
DG03245  Lirafugratinib
D12455  Lirafugratinib (USAN)
D12456  Lirafugratinib hydrochloride (USAN)
Mobocertinib
D12001  Mobocertinib (USAN/INN)
D11969  Mobocertinib succinate (JAN)
Firmonertinib
D12956  Firmonertinib (USAN/INN)
D12957  Firmonertinib mesylate (USAN)
D12879  Zongertinib (JAN/USAN/INN)  <JP/US>
Sevabertinib
D13098  Sevabertinib (USAN)
D13116  Sevabertinib hydrate (JAN)  <US>
D11977  Fruquintinib (JAN/USAN)  <JP/US>
Rivoceranib
D11288  Rivoceranib (USAN/INN)
D11289  Rivoceranib mesylate (USAN)
Tepotinib
D11717  Tepotinib (USAN/INN)
D11073  Tepotinib hydrochloride (USAN); Tepotinib hydrochloride hydrate (JAN)  <JP/US>
D11139  Savolitinib (JAN/USAN/INN)
Sunitinib
D08552  Sunitinib (INN)
D06402  Sunitinib malate (JAN/USAN)  <JP/US>
D05380  Pazopanib hydrochloride (JAN/USAN)  <JP/US>
D06407  Vandetanib (JAN/USAN/INN)  <JP/US>
Regorafenib
D10138  Regorafenib (USAN/INN)
D10137  Regorafenib hydrate (JAN)  <JP/US>
D10229  Masitinib (INN)
Cabozantinib
D10062  Cabozantinib (USAN)
D10095  Cabozantinib s-malate (USAN); Cabozantinib malate (JAN)  <JP/US>
D13256  Cabozantinib laurylsulfate (USAN)
Lenvatinib
D09919  Lenvatinib (USAN/INN)
D09920  Lenvatinib mesylate (USAN); Lenvatinib mesilate (JAN)  <JP/US>
D05029  Midostaurin (JAN/USAN/INN)  <US>
Quizartinib
D09955  Quizartinib (USAN/INN)
D09956  Quizartinib dihydrochloride (USAN); Quizartinib hydrochloride (JAN)  <JP/US>
Gilteritinib
D10709  Gilteritinib (USAN/INN)
D10800  Gilteritinib fumarate (JAN/USAN)  <JP/US>
Capmatinib
D10696  Capmatinib (USAN/INN)
D10891  Capmatinib hydrochloride (USAN); Capmatinib hydrochloride hydrate (JAN)  <JP/US>
D11279  Avapritinib (USAN/INN)  <US>
D11353  Ripretinib (JAN/USAN)  <US>
Sitravatinib
D11140  Sitravatinib (USAN/INN)
D11541  Sitravatinib malate (USAN)
D11454  Repotrectinib (JAN/USAN)  <JP/US>
Tasurgratinib
D12404  Tasurgratinib (INN)
D12405  Tasurgratinib succinate (JAN)  <JP>
D12705  Gumarontinib hydrate (JAN)  <JP>
Motesanib
D06678  Motesanib (USAN)
D08947  Motesanib diphosphate (USAN); Motesanib phosphate (JAN)
Varlitinib
D09689  Varlitinib (USAN/INN)
D09690  Varlitinib tosylate (USAN)
Crenolanib
D10102  Crenolanib (USAN)
D10103  Crenolanib besylate (USAN)
Toceranib
D08503  Toceranib (USAN)
D08544  Toceranib phosphate (USAN)
Golvatinib
D10224  Golvatinib (USAN)
D10465  Golvatinib tartrate (USAN)
Brivanib
D09589  Brivanib (USAN)
D08878  Brivanib alaninate (JAN/USAN/INN)
Nazartinib
D11430  Nazartinib (USAN/INN)
D11434  Nazartinib mesylate (USAN)
Dubermatinib
D11732  Dubermatinib (USAN/INN)
D11733  Dubermatinib tartrate (USAN)
Tesevatinib
D11772  Tesevatinib (USAN/INN)
D11773  Tesevatinib tosylate (USAN)
Naquotinib
D10958  Naquotinib (USAN/INN)
D10886  Naquotinib mesylate (USAN); Naquotinib mesilate (JAN)
Zanzalintinib
D12650  Zanzalintinib (USAN/INN)
D12651  Zanzalintinib fumarate (USAN)
D03350  Canertinib dihydrochloride (USAN)
D04025  Mubritinib (USAN/INN)
D04696  Lestaurtinib (USAN/INN)
D05399  Pelitinib (USAN/INN)
D05819  Semaxanib (USAN/INN)
D06005  Tandutinib (USAN/INN)
D06285  Vatalanib (USAN/INN)
D08907  Dovitinib lactate (USAN); Dovitinib lactate hydrate (JAN)
D09618  Foretinib (USAN/INN)
D09635  Linifanib (USAN/INN)
D09945  Pegdinetanib (USAN/INN)
D10173  Tivantinib (JAN/USAN/INN)
D10862  Altiratinib (USAN)
D11136  Glesatinib (USAN/INN)
D11368  Mavelertinib (USAN/INN)
D11438  Bemcentinib (USAN/INN)
D11461  Derazantinib hydrochloride (USAN)
D11737  Fisogatinib (USAN/INN)
D12002  Seralutinib (USAN/INN)
D12053  Vebreltinib (USAN)
D12271  Batiraxcept (USAN)
D12540  Briquilimab (USAN/INN)
D12557  Elzovantinib (USAN/INN)
D12600  Bezuclastinib (USAN/INN)
D13058  Migaldendranib (USAN/INN)
D13203  Vepugratinib (USAN)
D13300  Silevertinib (USAN/INN)
